# Epothilone A
KEGG compound C12153

[Properties]
* Formula: C26H39NO6S
* Exact mass: 493.2498
* Mol weight: 493.656
* Sequence: 0 Mao  1 Cys  2 Mtk  3 Mad  4 Mae  5 Mae  6 Mtk  7 Mtn  8 Isk 9 Man
* Type: PKNRP
* Organism: Polyangium cellulosum (Sorangium cellulosum)
* Gene: 0 epoA [UP:Q9KJ00]; 1 epoB [UP:Q9KIZ9]; 2 epoC [UP:Q9KIZ8]; 3-6 epoD [UP:Q9KIZ7]; 7-8 epoE [UP:Q9KIZ6]; 9 epoF [UP:Q9KIZ5]

[Pathways]
* Type I polyketide structures (map01052)

[Classification]
* Lipids > PK  Polyketides > PK04 Macrolides and lactone polyketides
* Lipids > PK  Polyketides > PK14 Non-ribosomal peptide/polyketide hybrids

[Cross-references]
* CAS: 152044-53-6
* PubChem: 14300
* ChEBI: 31549
* LIPIDMAPS: LMPK04000040
* KNApSAcK: C00045298
* PDB-CCD: EP[PDBj]
* NIKKAJI: J1.408.121F
